2-propylphenol degradation

Organisms with evidence: Pseudomonas nitroreducens
Source: MetaCyc
The source copy stores no step order; order and directions below are inferred from shared metabolites.

Reaction steps:
1. 2-propylphenol + oxygen + NADH + H+ => 3-propylcatechol + H2O + NAD+ (EC 1.14.13.-; RXN-13151)
   enzyme: 2-propylphenol monooxygenase [Pseudomonas nitroreducens], encoded by hbpA (O06647); cofactors: FAD
2. 3-propylcatechol + oxygen => 2-hydroxy-6-oxo-nona-2,4-dienoate + H+ (EC 1.13.11.-; RXN-13154)
   enzyme: 3-propylcatechol-1,2-dioxygenase [Pseudomonas nitroreducens], encoded by hbpC (O06646)
3. 2-hydroxy-6-oxo-nona-2,4-dienoate + H2O => butanoate + (2Z)-2-hydroxypenta-2,4-dienoate + H+ (EC 3.7.1.-; RXN-13157)
   enzyme: 2-hydroxy-6-oxo-nona-2,4-dienoate hydrolase [Pseudomonas nitroreducens], encoded by hbpD (O06648)

Genes (3): hbpA, hbpC, hbpD

Identifier: PWY-7010
Pathway class: Aromatic Compound Degradation
Expected taxonomic range: Bacteria
